# Peroxisomal Protein Importer (PPI)
Organism: Homo sapiens
Source: TCDB, family

Members (11):
- PEX1, PEX10, PEX12, PEX13, PEX14, PEX2, PEX26, PEX6, PEX7, UBE2D2, UBE2I